MNXR170012: reaction in the MetaNetX namespace

Reaction: reduced [NADPH--hemoprotein reductase] (MNXM1090405) + O2 (MNXM735438) + 16alpha,17alpha-dihydroxypregnenolone (MNXM745141) = oxidized [NADPH--hemoprotein reductase] (MNXM1090406) + 3beta,16alpha-dihydroxy-androst-5-en-17-one (MNXM2595) + acetate (MNXM26) + H2O (WATER)
Not balanced or not checked.

The same reaction in each source database:
- Rhea 53224: 16alpha,17alpha-dihydroxypregnenolone + reduced [NADPH--hemoprotein reductase] + O2 = 3beta,16alpha-dihydroxy-androst-5-en-17-one + acetate + oxidized [NADPH--hemoprotein reductase] + H2O + 2 H(+)
